curacin intermediate-[CurJ pks] (cpd48573) in ModelSEED biochemistry

formula C31H47N4O9PR2S2, charge 0; SMILES *[NH2+][C@@H](COP(=O)([O-])OCC(C)(C)[C@@H](O)C(=O)NCCC(=O)NCCSC(=O)/C(C)=C/C=C/CC/C=C\[C@@H]1CSC([C@@H]2C[C@@H]2C)=N1)C(*)=O

MetaCyc Acyl-CurJ

Formed in:
- NADPH + S-Adenosyl-L-methionine + H+ + Malonyl-CoA + curacin intermediate-[CurI pks] + a holo acp domain within [CurJ pks] <=> 2 H2O + NADP + CoA + CO2 + S-Adenosyl-homocysteine + curacin intermediate-[CurJ pks] + a holo acp domain within [CurI pks] (rxn58142)
Consumed in:
- 2 NADPH + 3 H+ + Malonyl-CoA + curacin intermediate-[CurJ pks] + a holo acp domain within [CurK pks] <=> H2O + 2 NADP + CoA + CO2 + curacin intermediate-[CurK pks] + a holo acp domain within [CurJ pks] (rxn57528)